rga4
Schizosaccharomyces pombe, Gene Ontology annotations (PomBase)

Regulator gene: SPBC28E12.03, Rho-type GTPase-activating protein Rga4

Regulated targets (2):
- cdc42 (SPAC110.03), Rho family GTPase Cdc42: target of GTPase activator activity, physical interaction, PMID 18328707; target of GTPase activator activity, direct assay, PMID 20164182; target of GTPase activator activity, mutant phenotype, during or as part of regulation of cell wall organization or biogenesis, PMID 20164182; target of GTPase activator activity, mutant phenotype, during or as part of regulation of establishment or maintenance of cell polarity regulating cell shape, PMID 20164182; target of GTPase activator activity, direct assay, PMID 30279276
- rho2 (SPAC16.01), Rho family GTPase Rho2: target of GTPase activator activity, direct assay, PMID 20164182; target of GTPase activator activity, mutant phenotype, during or as part of negative regulation of cell integrity MAPK cascade, PMID 20164182
